MNXR204636: reaction in the MetaNetX namespace

Reaction: Donepezil Metabolite M14 (MNXM1560600) [side 1] = Donepezil Metabolite M14 (MNXM1560600) [side 2]
Mass and charge balanced. Transport between compartments.

The same reaction in each source database:
- VMH DNPZ_M14t: Donepezil Metabolite M14 [extracellular] => Donepezil Metabolite M14 [cytosol]
- VMH DNPZ_M14tex: Donepezil Metabolite M14 [extracellular] => Donepezil Metabolite M14 [periplasm]
